PDE4B (Homo sapiens): relations recorded in Recon X
Pathway Commons derived these pairs by rule from the database's reactions. Any PMIDs belong to those reactions, and may not test the pair.

PDE4B catalyses a step that follows the step catalysed by ADCY1 [PMID 1427768, 1677768, 2001286, 2114169, 3104109, 6328915 and 60 more]; ADCY10 [PMID 1427768, 1677768, 2001286, 2114169, 3104109, 6328915 and 60 more]; ADCY3 [PMID 1427768, 1677768, 2001286, 2114169, 3104109, 6328915 and 61 more]; ADCY4 [PMID 1427768, 1677768, 2001286, 2114169, 3104109, 6328915 and 60 more]; ADCY5 [PMID 1427768, 1677768, 2001286, 2114169, 3104109, 6328915 and 60 more]; ADCY6 [PMID 1427768, 1677768, 2001286, 2114169, 3104109, 6328915 and 60 more]; ADCY7 [PMID 1427768, 1677768, 2001286, 2114169, 3104109, 6328915 and 60 more]; ADCY9 [PMID 1427768, 1677768, 2001286, 2114169, 3104109, 6328915 and 60 more].
PDE4B catalyses a step that precedes the step catalysed by AACS [PMID 8884271, 9210593, 9419816, 10725373, 10872825, 10906126 and 14 more]; ACSL1 [PMID 8884271, 9210593, 9419816, 10725373, 10872825, 10906126 and 14 more]; ACSL3 [PMID 8884271, 9210593, 9419816, 10725373, 10872825, 10906126 and 14 more]; ACSL4 [PMID 8884271, 9210593, 9419816, 10725373, 10872825, 10906126 and 14 more]; AK1 [PMID 8884271, 9210593, 9419816, 10725373, 10872825, 10906126 and 13 more]; AK5 [PMID 8884271, 9210593, 9419816, 9434148, 10725373, 10872825 and 14 more]; AK7 [PMID 8884271, 9210593, 9419816, 10725373, 10872825, 10906126 and 13 more]; ALDH1A3 [PMID 8884271, 9210593, 9419816, 10725373, 10872825, 10906126 and 15 more]; ALDH3A1 [PMID 8884271, 9210593, 9419816, 10725373, 10872825, 10906126 and 15 more]; ALDH3B1 [PMID 8884271, 9210593, 9419816, 10725373, 10872825, 10906126 and 15 more]; ALDH3B2 [PMID 8884271, 9210593, 9419816, 10725373, 10872825, 10906126 and 15 more]; AMPD1 [PMID 1400401, 1429593, 2345176, 8562305, 8884271, 9102399 and 26 more]; AMPD2 [PMID 1400401, 1429593, 2345176, 8562305, 8884271, 9102399 and 26 more]; AMPD3 [PMID 1400401, 1429593, 2345176, 8562305, 8884271, 9102399 and 26 more]; BAAT [PMID 8884271, 9210593, 9419816, 10725373, 10872825, 10906126 and 14 more]; FASN [PMID 8884271, 9210593, 9419816, 9759482, 10725373, 10872825 and 16 more]; GPD2 [PMID 1924964, 2009071, 2884217, 7341659, 8884271, 9210593 and 18 more]; LEFTY1 [PMID 438652, 6173037, 8884271, 9210593, 9419816, 10725373 and 18 more]; NT5C2 [PMID 8884271, 9210593, 9419816, 10725373, 10872825, 10906126 and 14 more]; OXSM [PMID 8884271, 9210593, 9419816, 9759482, 10725373, 10872825 and 16 more]; PRPS1 [PMID 8884271, 9210593, 9419816, 10725373, 10872825, 10906126 and 13 more]; PRPS2 [PMID 8884271, 9210593, 9419816, 10725373, 10872825, 10906126 and 13 more]; PYCR1 [PMID 438652, 6173037, 8884271, 9210593, 9419816, 10725373 and 18 more]; PYCR2 [PMID 438652, 6173037, 8884271, 9210593, 9419816, 10725373 and 18 more]; PYCR3 [PMID 438652, 6173037, 8884271, 9210593, 9419816, 10725373 and 18 more].
PDE4B catalyses a step that precedes the step catalysed by SLC27A2 [PMID 8884271, 9210593, 9419816, 10725373, 10872825, 10906126 and 13 more].
PDE4B controls consumption of 3',5'-cyclic AMP(1-) [PMID 8562305, 8884271, 9102399, 9210593, 9371714, 9419816 and 22 more].
PDE4B controls production of adenosine 5'-monophosphate [PMID 8884271, 9210593, 9419816, 10725373, 10872825, 10906126 and 13 more].